Significance of Gut Microbiota and Short-Chain Fatty Acids in Heart Failure
Significance of Gut Microbiota and Short-Chain Fatty Acids in Heart Failure. Peng Zhao, et al. Nutrients. 2022 Sep;14(18):3758. PMC9504097, F2

Correlation between SCFAs and heart failure. Short-chain fatty acids (SCFAs) inhibit intestinal and systemic inflammation by binding to G-protein receptor 43 (GPR43), G-protein receptor 109A (GPR109A) and G-protein receptor 41 (GPR41) on the surface of a variety of cells. The secretion of pro-inflammatory factors decreased while anti-inflammatory factors such as IL-22 increased. Moreover, the nuclear transcription factor kappa-B (NF-κB) signaling pathway and immune cells are also involved in the anti-inflammatory process of SCFAs. Apart from this, SCFAs can also enhance myocardial energy metabolism, maintain metabolic homeostasis, and play a cardioprotective role. * denotes decrease; SCFAs, short-chain fatty acids; GPR43, G-protein receptor 43; GPR109A, G-protein receptor 109A; GPR41, G-protein receptor 41; NHE3, sodium–hydrogen exchanger-3; ROS, reactive oxygen species; NF-κB, nuclear transcription factor kappa-B; NRP3, NLRP3 inflammasome; Tjp-1, tight-junction protein-1; TNF-α, tumor necrosis factor-α; IL-18, interleukin-18; IL-17a, interleukin-17a; IL-6, interleukin-6; IL-22, interleukin-22; ILCs, innate lymphoid cells; Treg, regulatory T cell; ATP, adenosine triphosphate.

Candidate Homo sapiens genes, from OCR of the figure and alias matching: NLRP3, IL18, TJP1
Candidate Mus musculus genes, from OCR of the figure and alias matching: Nlrp3, Il18, Tjp1
